Comt, Nrg1, Disc1 mouse PMID:20561508
GO-CAM causal activity model. Organism: Mus musculus.

Activities:
1. activity of Comt [PMID 20561508]
   is causally upstream of or within detection of temperature stimulus involved in sensory perception of pain [PMID 20561508]

2. activity of Nrg1 [PMID 20561508]
   is causally upstream of or within detection of temperature stimulus involved in sensory perception of pain [PMID 20561508]

3. activity of Disc1 [PMID 20561508]
   is causally upstream of or within detection of temperature stimulus involved in sensory perception of pain [PMID 20561508]

4. activity of Nrg1 [PMID 20561508]
   is causally upstream of or within sensory perception of pain [PMID 20561508]

Gene products: Comt, Disc1, Nrg1